Organism: Homo sapiens

Steps (the source gives no order):

(1) Ficolin-2 binds to molecular patterns on the target cell surface
Reaction: 4 Ca2+ [extracellular region] + FCN2 dodecamer:MASP1 dimer:MASP2-1 dimer [extracellular region] + FCN2 ligands [plasma membrane] => FCN2 ligands:FCN2 dodecamer:MASP1 dimer:MASP2-1 dimer:4xCa2+ [plasma membrane]
Human ficolin-2 (L-ficolin, P35, FCN2) is synthesised in the liver and secreted into the bloodstream where it recognizes various capsulated bacteria and exhibits binding specificity for diverse ligands such as lipoteichoic acid, 1,3-beta-d-glucan and acetylated compounds (Lynch et al. 2004, Aoyagi et al. 2008, Ma et al. 2004, Garlatti et al. 2007, Gout et al. 2010). Ficolin-2 also binds to apoptotic HL60, U937 and Jurkat cells (Kuraya et al. 2005).
Where:
  FCN2 dodecamer:MASP1 dimer:MASP2-1 dimer = complex of MASP2-1 dimer, MASP1 dimer, FCN2 dodecamer
  MASP2-1 dimer = complex of 2 MASP2-1
  MASP1 dimer = complex of 2 MASP1(20-699)
  FCN2 dodecamer = complex of 4 FCN2 trimer
  FCN2 trimer = complex of 3 FCN2
  FCN2 ligands = any of N-acetyl-D-glucosamine, 1,3-beta-D-glucan, Lipoteichoic acid, GalNAc
  N-acetyl-D-glucosamine = N-acetyl-beta-D-glucosamine
  GalNAc = N-acetyl-alpha-D-galactosamine
  FCN2 ligands:FCN2 dodecamer:MASP1 dimer:MASP2-1 dimer:4xCa2+ = complex of 4 Ca2+, FCN2 dodecamer:MASP1 dimer:MASP2-1 dimer, FCN2 ligands
PMID: 18596036, 15078867, 17215869, 20375619, 15804047, 14707097, 20032467, 17938215, 10679061
Leads on, in another pathway, to: Activation of MASPs

(2) Ficolin-1 binds to molecular patterns on the target cell surface
Reaction: 4 Ca2+ [extracellular region] + FCN1 dodecamer:MASP1 dimer:MASP2-1 dimer [extracellular region] + FCN1 ligands [plasma membrane] => FCN1 ligands:FCN1 dodecamer:MASP1 dimer:MASP2-1 dimer:4xCa2+ [plasma membrane]
Ficolin-1 (M-ficolin or FCN1) was shown to localize at the cell surface of circulating monocytes and granulocytes, despite lacking an obvious transmembrane domain, (Teh C et al. 2000; Honore C et al. 2010). Ficolin-1 has also been found in human plasma (Honore C et al. 2008; Wittenborn T et al. 2010; Kjaer TR et al. 2011). Monocytes and macrophages, but not immature dendritic cells were reported to secrete Ficolin-1 into the serum (Honore C et al. 2010). Moreover, early studies revealed its presence in secretory granules of peripheral blood monocytes and granulocytes (Liu Y et al. 2005). Soluble Ficolin-1 was found to form a complex with MASP2, while cell surface-bound Ficolin-1 did not associate with MASP (Honore C et al. 2010; Kjaer TR et al. 2011).
Ficolin-1 specifically recognizes sialic acid and can bind to acetylated compounds such as N-acetylglucosamine (GlcNAc) and N-acetylgalactosamine (GalNAc) (Garlatti V et al. 2007; Gout E et al. 2010; Kjaer TR et al. 2011).
Where:
  FCN1 dodecamer:MASP1 dimer:MASP2-1 dimer = complex of MASP2-1 dimer, MASP1 dimer, FCN1 dodecamer
  FCN1 dodecamer = complex of 4 FCN1 trimer
  FCN1 trimer = complex of 3 FCN1
  FCN1 ligands = any of N-acetyl-D-glucosamine, GalNAc, Sialic acid
  Sialic acid = 9-O-acetylneuraminic acid
  FCN1 ligands:FCN1 dodecamer:MASP1 dimer:MASP2-1 dimer:4xCa2+ = complex of 4 Ca2+, FCN1 dodecamer:MASP1 dimer:MASP2-1 dimer, FCN1 ligands
PMID: 11012776, 17897951, 20375634, 16116205, 21730084, 20400674, 18343499, 20032467
Leads on, in another pathway, to: Activation of MASPs

(3) Ficolin-3 binds to molecular patterns on the target cell surface
Reaction: 4 Ca2+ [extracellular region] + FCN3 oligomer:MASP1 dimer:MASP2-1 dimer [extracellular region] + FCN3 ligands [plasma membrane] => FCN3 ligands:FCN3 multimer:MASP1 dimer:MASP2 dimer:4xCa2+ [plasma membrane]
Ficolin-3 (H-ficolin, FCN3, Hakata antigen) consists of a collagen-like strand and three C-terminal recognition domains, which bind to carbohydrates on the target surface. Circulating FCN3 is associated with mannan-binding lectin-associated serine proteases (MASP). Upon ligand binding the FCN3:MASP complex triggers activation of the lectin pathway (Matsushita et al. 2002, Teillet et al. 2008, Zacho et al. 2012). FCN3 can specifically recognize Aerococcus viridans (Tsujimura et al. 2002, Zacho et al. 2012) and binds patterns of bacterial polysaccharides such as d-fucose and galactose (Garlatti et al. 2007). In adition to pathogenic ligands, FCN3 was reported to bind apoptotic Jurkat cells (Kuraya et al. 2005).
Where:
  FCN3 oligomer:MASP1 dimer:MASP2-1 dimer = complex of MASP2-1 dimer, MASP1 dimer, FCN3 oligomer
  FCN3 oligomer = complex of 6 FCN3 trimer
  FCN3 trimer = complex of 3 FCN3
  FCN3 ligands = any of N-acetyl-D-glucosamine, D-fucose
  FCN3 ligands:FCN3 multimer:MASP1 dimer:MASP2 dimer:4xCa2+ = complex of 4 Ca2+, FCN3 oligomer:MASP1 dimer:MASP2-1 dimer, FCN3 ligands
PMID: 18596036, 11907111, 17215869, 12367778, 22238349, 15804047, 20375619
Leads on, in another pathway, to: Activation of MASPs

Genes (5): FCN1, FCN2, FCN3, MASP1, MASP2

Name of the pathway: Ficolins bind to repetitive carbohydrate structures on the target cell surface
Reactome R-HSA-2855086; GO: complement activation, lectin pathway (GO:0001867)

Parent pathway: Lectin pathway of complement activation

Ficolins are recognition molecules in the lectin pathway of complement activation. Three types of ficolin have been identified in humans: M-ficolin (ficolin-1, FCN1), L-ficolin (ficolin-2, FCN2) and H-ficolin (ficolin-3, FCN3). FCN2 and 3 circulate in blood plasma whereas FCN1 is locally secreted by immune response cells (Teh et al. 2000, Liu et al. 2005, Matsushita et al. 2002). Plasma ficolins circulate as complexes with MBL-associated serine proteases (MASPs). Upon binding of ficolins to carbohydrates on the target cell surface, MASPs are activated and subsequently activate the complement cascade (Matsushita et al. 2002, Gout et al. 2009). Ficolins function as trimers and larger oligomers. Ficolin peptide sequences contain an amino-terminal cysteine-rich region, a collagen-like domain, a neck region and a carboxy-terminal fibrinogen-like domain. The fibrinogen-like domain binds to pathogen- or apoptotic cell-associated molecular patterns. Different ficolins have distinct recognition specificities (Endo et al. 2007, Thiel and Gadjeva 2009, Garlatti et al. 2010).
PMID: 11012776, 11907111, 19799112, 16116205, 18406375, 20375619, 17544822, 20032467